Hjv (MGI:MGI:1916835)
Organism: Mus musculus
Type: Gene Ontology causal activity model

Annotated activities:
- Hjv has BMP binding [PMID 16604073]
- Hjv has coreceptor activity [PMID 16604073]
- Hjv acts causally upstream of or within negative regulation of BMP signaling pathway [PMID 20065295]
- Hjv acts causally upstream of or within BMP signaling pathway (occurs in hepatocyte) [PMID 19751239]
- Hjv acts causally upstream of or within multicellular organismal-level iron ion homeostasis [PMID 24409331]
- Hjv acts causally upstream of or within positive regulation of transcription by RNA polymerase II [PMID 18997172, PMID 19751239]
- Hjv acts causally upstream of or within positive regulation of transcription by RNA polymerase II (input Hamp) [PMID 16604073]
- Hjv acts causally upstream of or within BMP signaling pathway [PMID 16604073]
- Hjv acts causally upstream of or within BMP signaling pathway (occurs in liver) [PMID 16604073]
Other statements:
- Hjv (located in cell surface) [PMID 14749425]
- Hjv (located in extracellular region) [PMID 14749425]
- Hjv (located in plasma membrane) [GO_REF:0000008]